Curated chemical-gene interactions, Comparative Toxicogenomics Database
Organism: Homo sapiens

The compound results in decreased phosphorylation of protein:
- AKT1, EIF4EBP1, MTOR, RPS6KB1 (PMID 35472745)

The compound results in decreased expression of protein:
- CCND1 (PMID 35472745)

Interactions in context:
- the compound results in decreased expression of and results in decreased phosphorylation of AKT1 protein (PMID 35472745)
- [apabetalone co-treated with the compound] results in decreased expression of and results in decreased phosphorylation of BRD4 protein (PMID 35472745)
- BRD4 protein affects the reaction [the compound results in decreased expression of CCND1 protein] (PMID 35472745)
- BRD4 protein affects the susceptibility to the compound (PMID 35472745)
- [BRD4 protein affects the susceptibility to the compound] which affects the phosphorylation of MLKL protein (PMID 35472745)
- [BRD4 protein affects the susceptibility to the compound] which affects the phosphorylation of RIPK3 protein (PMID 35472745)
- the compound results in decreased expression of and results in decreased phosphorylation of BRD4 protein (PMID 35472745)
- [apabetalone co-treated with the compound] results in decreased expression of CCND1 protein (PMID 35472745)
- [apabetalone co-treated with the compound] results in decreased expression of and results in decreased phosphorylation of EIF4EBP1 protein (PMID 35472745)
- the compound results in decreased expression of and results in decreased phosphorylation of EIF4EBP1 protein (PMID 35472745)
- [ABBV-744 co-treated with the compound] results in increased phosphorylation of MLKL protein (PMID 35472745)
- [apabetalone co-treated with the compound] results in increased phosphorylation of MLKL protein (PMID 35472745)
- [apabetalone co-treated with the compound] results in decreased expression of and results in decreased phosphorylation of MTOR protein (PMID 35472745)
- [apabetalone co-treated with the compound] results in decreased phosphorylation of MTOR protein (PMID 35472745)
- [ABBV-744 co-treated with the compound] results in increased phosphorylation of RIPK3 protein (PMID 35472745)
- [apabetalone co-treated with the compound] results in increased phosphorylation of RIPK3 protein (PMID 35472745)
- [apabetalone co-treated with the compound] results in decreased expression of and results in decreased phosphorylation of RPS6KB1 protein (PMID 35472745)
- the compound results in decreased expression of and results in decreased phosphorylation of RPS6KB1 protein (PMID 35472745)

Effects on cell and tissue processes:
- [apabetalone co-treated with the compound] affects ATP metabolic process, in Muscles, Cell Line, Tumor (PMID 35472745)
- [[apabetalone co-treated with the compound] affects ATP metabolic process] which results in decreased abundance of Adenosine Triphosphate, in Muscles, Cell Line, Tumor (PMID 35472745)
- the compound affects ATP metabolic process, in Muscles, Cell Line, Tumor (PMID 35472745)
- [the compound affects ATP metabolic process] which results in decreased abundance of Adenosine Triphosphate, in Muscles, Cell Line, Tumor (PMID 35472745)
- [apabetalone co-treated with the compound] results in decreased cell population proliferation, in Muscles, Cell Line, Tumor (PMID 35472745)
- apabetalone promotes the reaction [the compound results in decreased cell population proliferation], in Muscles, Cell Line, Tumor, Spheroids, Cellular (PMID 35472745)
- the compound results in decreased cell population proliferation, in Muscles, Cell Line, Tumor, Spheroids, Cellular (PMID 35472745)
- the compound results in decreased cell population proliferation, in Muscles, Cell Line, Tumor (PMID 35472745)
- apabetalone promotes the reaction [the compound results in decreased cellular metabolic process], in Muscles, Cell Line, Tumor (PMID 35472745)
- [the compound co-treated with ABBV-744] results in decreased cellular metabolic process, in Muscles, Cell Line, Tumor (PMID 35472745)
- the compound results in decreased cellular metabolic process, in Muscles, Cell Line, Tumor (PMID 35472745)
- [apabetalone co-treated with the compound] affects histone binding, in Muscles, Cell Line, Tumor (PMID 35472745)
- [[apabetalone co-treated with the compound] affects histone binding] which binds to CCND1 5' UTR, in Muscles, Cell Line, Tumor (PMID 35472745)
- [[apabetalone co-treated with the compound] affects histone binding] which binds to EIF4EBP1 5' UTR, in Muscles, Cell Line, Tumor (PMID 35472745)
- [[apabetalone co-treated with the compound] affects histone binding] which binds to KLK2 enhancer, in Muscles, Cell Line, Tumor (PMID 35472745)
- [[apabetalone co-treated with the compound] affects histone binding] which binds to KLK3 enhancer, in Muscles, Cell Line, Tumor (PMID 35472745)
- [[apabetalone co-treated with the compound] affects histone binding] which binds to MTOR 5' UTR, in Muscles, Cell Line, Tumor (PMID 35472745)
- the compound affects histone binding, in Muscles, Cell Line, Tumor (PMID 35472745)
- [the compound affects histone binding] which binds to EIF4EBP1 5' UTR, in Muscles, Cell Line, Tumor (PMID 35472745)
- [the compound affects histone binding] which binds to MTOR 5' UTR, in Muscles, Cell Line, Tumor (PMID 35472745)

Compound: OSI 027 (MeSH C568605)
